Regulon: T-box(Ile) regulon
Species: Bacillus subtilis subsp. subtilis str. 168
Database: RegPrecise 3
Biological process: Amino acid metabolism
Effector: Ile-tRNA
Regulator family: RF00230
Regulog: T-box(Ile) - Bacillales
Regulator type: RNA regulatory element
Size: 1 genes in 1 operons
Method: comparative genomics reconstruction; positions are relative to the first gene's start codon

Regulated operons:
- ileS. Element: AAAAAACGGTTGAAA... at -278 (score 104.7). Genes: ileS (BSU15430): Isoleucyl-tRNA synthetase (EC 6.1.1.5).
